Pathway figure: Biochemical pathway of junction remodeling at the BTB, apical ES and hemidesmosome
Paper: Coordinating cellular events during spermatogenesis: a biochemical model. Pearl P.Y. Lie, et al. Trends Biochem Sci. ;34(7):366-373. PMC2804915, Figure 2

Caption: A biochemical pathway of junction remodeling at the BTB, apical ES and hemidesmosome. Three cellular events, namely spermiation, BTB restructuring and transition to G2–MI, occur while primary spermatocytes cross the BTB at stages VIII–XI of the seminiferous epithelial cycle. These events require strict coordination and are regulated by a unique biochemical pathway. At spermiation, MMP-2 is activated by cytokines (e.g. TGF-β3 and/or TNFα, denoted by a dark brown hexagon and a dark brown circle, respectively) to cleave the α6β1 integrin–laminin α3β3γ3 adhesion complex (green) at the apical ES. This event is likely to involve the phosphorylation of focal adhesion kinase (FAK; lilac) and the transforming gene of Rous sarcoma virus (c-Src; pink), resulting in the internalization of laminin fragments. Thereafter, biologically active laminin fragments induce BTB restructuring to facilitate transit of preleptotene spermatocytes by activating ERK (orange) and/or p38 MAPK (red). These MAPKs also help to prepare spermatocytes for transition to G2–MI. Alternatively, biologically active laminin fragments can exert their effects at the hemidesmosome by reducing the level of β1 integrin, and this might also involve the participation of FAK and c-Src. Destabilization of the hemidesmosome apparently serves as a feedback loop to further destabilize the BTB and to facilitate its restructuring. Moreover, cytokines produced by Sertoli and/or germ cells and secreted into this microenvironment might also stimulate testosterone (T, denoted by a blue star) production and binding to the androgen receptor (AR; blue). This can also activate ERK and/or p38 MAPK, resulting in BTB restructuring and spermatocyte migration. In short, the events of spermiation, BTB disassembly, hemidesmosome remodeling and cell cycle progression are coordinated by MAPKs.
